Regulon: SO4705 regulon
Organism: Shewanella denitrificans OS217
Source: RegPrecise 3
Regulator type: Transcription factor
Regulation mode: repressor
Size: 2 genes in 2 operons
Method: comparative genomics reconstruction; positions are relative to the first gene's start codon
Regulator family: XRE
Regulator locus tag: Sden_0218
Regulog: SO4705 - Shewanellaceae

Regulated operons:
Operon SO4706
  Site: TTGTAGCGAAAATTGTTTTAGACTACAA at -128 (score 7)
  SO4706 (Sden_0217): Malate synthase-related protein
Operon SO4705
  Site: TTGTAGTCTAAAACAATTTTCGCTACAA at -65 (score 7)
  SO4705 (Sden_0218): transcriptional regulator, XRE family
